MNXR195007: reaction in the MetaNetX namespace

Reaction: GDP + H2O = guanine + D-ribose 5-diphosphate
Not balanced or not checked.
Compounds:
- GDP (MNXM1103285; chebi:58189), C10H12N5O11P2, charge -3, SMILES NC1=NC2=C(N=CN2[C@@H]2O[C@H](COP(=O)([O-])OP(=O)([O-])[O-])[C@@H](O)[C@H]2O)C(=O)N1
- H2O (WATER; mnx:WATER), H2O, charge 0, SMILES [H]O[H]
- guanine (MNXM733114; chebi:16235), C5H5N5O, charge 0, SMILES NC1=NC2=C(N=CN2)C(=O)N1
- D-ribose 5-diphosphate (MNXM737050; chebi:28662), C5H14O11P2, charge 0, SMILES O=P(O)(O)OP(=O)(O)OC[C@@H](O)[C@@H](O)[C@@H](O)CO
EC numbers: 3.2.2

The same reaction in each source database:
- SABIO-RK 15586: H2O + GDP = Guanine + D-Ribose 5-diphosphate
